Caption: Dexosome function. a Direct presentation of antigens by dexosomes to T cells (Antigens are not captured or processed by DC in this pathway). b Indirect presentation of antigens by dexosomes to T cells. Here, antigens are first captured and processed by DCs through the endocytic pathway and are subsequently cross-presented on DC surface to T cells. c Indirect antigen presentation to DCs through cross-dressing of DCs by dexosomes. d Indirect antigen presentation by dexosomes to DCs via tumor cells. Here, antigens, i.e. TAAs, are captured by tumor cells and then cross-presented to T cells
Paper: Dexosomes as a cell-free vaccine for cancer immunotherapy. Sepideh Nikfarjam, et al. J Exp Clin Cancer Res. 2020;39:258. PMC7686678, F2
Pathway figure: Dexosome function. a Direct presentation of antigens by dexosomes to T cells (Antigens are not captured or processed by DC in this pathway)
